EC 2.4.1.329, sucrose 6F-phosphate phosphorylase (SABIO-RK enzyme)
Other names: sucrose 6F-phosphate:phosphate 1-?-D-glucosyltransferase; sucrose 6'-phosphate phosphorylase
Class: Transferases > Glycosyltransferases > Hexosyltransferases

Reactions measured:
- Phosphate + Sucrose <-> D-Glucose 1-phosphate + D-Fructose
- Phosphate + Sucrose 6-phosphate <-> beta-D-Fructose 6-phosphate + alpha-D-Glucose 1-phosphate